# Uveal melanoma
Organism: Homo sapiens
Source: DisGeNet, disease

Members (7):
BAP1, CYSLTR2, EIF1AX, GNA11, GNAQ, PLCB4, SF3B1